# MET exon 14 skipping
KEGG variant 4233v4, Homo sapiens
Type: Gain of function
Gene: MET  hepatocyte growth factor receptor isoform b preproprotein

Variations
* mutation D1028N; COSM: 6056852
* mutation c.3028+1G>T; COSM: 6108462
* deletion c.3025_3028+3del; COSM: 6965225

Networks
* ERK signaling (cancer) (nt06210)
* PI3K signaling (cancer) (nt06214)
* Non-small cell lung cancer (nt06266)
* MAPK signaling (nt06526)
* PI3K signaling (nt06530)

Diseases
* Non-small cell lung cancer (H00014)

Drugs that target it
* Capmatinib (DG02081): D10891<JP/US>
* Gumarontinib hydrate: D12705<JP>
* Tepotinib (DG03087): D11073<JP/US>
* Vebreltinib: D12053

References
* Mahjoubi L et al. A never-smoker lung adenocarcinoma patient with a MET exon 14 mutation (D1028N) and a rapid partial response after crizotinib. Invest New Drugs 34:397-8 (2016) doi:10.1007/s10637-016-0332-0
* Frampton GM et al. Activation of MET via diverse exon 14 splicing alterations occurs in multiple tumor types and confers clinical sensitivity to MET inhibitors. Cancer Discov 5:850-9 (2015) doi:10.1158/2159-8290.CD-15-0285
* Li Y et al. Identification of MET exon14 skipping by targeted DNA- and RNA-based next-generation sequencing in pulmonary sarcomatoid carcinomas. Lung Cancer 122:113-119 (2018) doi:10.1016/j.lungcan.2018.06.001
* Reungwetwattana T et al. The race to target MET exon 14 skipping alterations in non-small cell lung cancer: The Why, the How, the Who, the Unknown, and the Inevitable. Lung Cancer 103:27-37 (2017) doi:10.1016/j.lungcan.2016.11.011
* Pasquini G and Giaccone G. C-MET inhibitors for advanced non-small cell lung cancer. Expert Opin Investig Drugs 27:363-375 (2018) doi:10.1080/13543784.2018.1462336
